Ortholog: 2-dehydro-3-deoxygluconokinase
KEGG ortholog K00874
Symbol: kdgK
EC: 2.7.1.45

[Reactions catalysed]
  ATP + 2-Dehydro-3-deoxy-D-gluconate <=> ADP + 2-Dehydro-3-deoxy-6-phospho-D-gluconate (R01541)

[Pathways]
  Pentose phosphate pathway (map00030)
  Metabolic pathways (map01100)
  Microbial metabolism in diverse environments (map01120)
  Carbon metabolism (map01200)

[Modules]
  Glucuronate degradation, glucuronate => pyruvate + glyceraldehyde-3P (M00061)
  Semi-phosphorylative Entner-Doudoroff pathway, gluconate => glycerate-3P (M00308)
  Galacturonate degradation, bacteria, galacturonate => pyruvate + glyceraldehyde-3P (M00631)

[Functional classification]
  Enzymes > 2. Transferases > 2.7  Transferring phosphorus-containing groups > 2.7.1  Phosphotransferases with an alcohol group as acceptor > 2.7.1.45  2-dehydro-3-deoxygluconokinase

[Genes in model organisms]
  Escherichia coli K-12 MG1655: kdgK
  Bacillus subtilis subsp. subtilis 168: kdgK

[Cross-references]
  COG: COG0524
  GO: 0008673

[References]
  CYNKIN MA and ASHWELL G. Uronic acid metabolism in bacteria. IV. Purification and properties of 2-keto-3-deoxy-D-gluconokinase in Escherichia coli. J Biol Chem 235:1576-9 (1960) doi:10.1016/S0021-9258(19)76843-4
  Lee SB et al. Metabolic pathway of 3,6-anhydro-L-galactose in agar-degrading microorganisms. Biotechnol Bioprocess Eng 19:866-878 (2014) doi:10.1007/s12257-014-0622-3
